T-box(Ile) regulon
Pediococcus pentosaceus ATCC 25745, RegPrecise 3

Biological process: Amino acid metabolism
Effector: Ile-tRNA
Regulator family: RF00230
Regulog: T-box(Ile) - Lactobacillaceae
Regulator type: RNA regulatory element
Size: 1 genes in 1 operons
Method: comparative genomics reconstruction; positions are relative to the first gene's start codon

Regulated operons:
- ileS. Element: GAATAAAACGTTAAA... at -262 (score 123.8). Genes: ileS (PEPE_1179): Isoleucyl-tRNA synthetase (EC 6.1.1.5).
